MNXR179219: CDP-abequose synthase

Reaction: NADH + H(+) + CDP-4-dehydro-3,6-dideoxy-alpha-D-glucose = CDP-alpha-D-abequose + NAD(+)
Mass and charge balanced.
Compounds:
- NADH (MNXM10; chebi:57945), C21H27N7O14P2, charge -2, SMILES NC(=O)C1=CN([C@@H]2O[C@H](COP(=O)([O-])OP(=O)([O-])OC[C@H]3O[C@@H](N4C=NC5=C4N=CN=C5N)[C@H](O)[C@@H]3O)[C@@H](O)[C@H]2O)C=CC1
- H(+) (MNXM1; mnx:PROTON), H, charge 1, SMILES [H+]
- CDP-4-dehydro-3,6-dideoxy-alpha-D-glucose (MNXM736332; chebi:70783), C15H21N3O14P2, charge -2, SMILES C[C@H]1O[C@H](OP(=O)([O-])OP(=O)([O-])OC[C@H]2O[C@@H](N3C=CC(N)=NC3=O)[C@H](O)[C@@H]2O)[C@H](O)CC1=O
- CDP-alpha-D-abequose (MNXM736336; chebi:70784), C15H23N3O14P2, charge -2, SMILES C[C@H]1O[C@H](OP(=O)([O-])OP(=O)([O-])OC[C@H]2O[C@@H](N3C=CC(N)=NC3=O)[C@H](O)[C@@H]2O)[C@H](O)C[C@H]1O
- NAD(+) (MNXM8; chebi:57540), C21H26N7O14P2, charge -1, SMILES NC(=O)C1=CC=C[N+]([C@@H]2O[C@H](COP(=O)([O-])OP(=O)([O-])OC[C@H]3O[C@@H](N4C=NC5=C4N=CN=C5N)[C@H](O)[C@@H]3O)[C@@H](O)[C@H]2O)=C1

The same reaction in each source database:
- ModelSEED rxn30463 (CDP-abequose synthase; CDPABEQS): NADH + H+ + CDP-4-dehydro-3,6-dideoxy-D-glucose = NAD + CDP-abequose
